Chagas disease
KEGG reference pathway map05142
Class: Human Diseases > Infectious disease: parasitic

Trypanosoma cruzi is an intracellular protozoan parasite that causes Chagas disease, also called American trypanosomiasis. The parasite life cycle involves hematophagous reduviid bugs as vectors. Once parasites enter the host body, they invade diverse host cells including cardiomyocytes. Establishment of infection depends on various parasite molecules such as cruzipain, oligopeptidase B, and trans-sialidase that activate Ca2+ signaling. Internalized parasites escape from the parasitophorous vacuole using secreted pore-forming TcTOX molecule and replicate in the cytosol. Multiplied parasites eventually lyse infected host cells and are released in the circulation. During these events, the parasites manipulate host innate immunity and elicit cardiomyocyte hypertrophy. T lymphocyte responses are also disturbed.

Interactions and regulation
* Key: -> activation, -| inhibition, => induced expression, =| repressed expression, --- binding, -+- dissociation, ..> indirect effect, -/- lost interaction, ... state change.
* TLR4 -> TRIF (indirect effect)
* TRIF => IFNB; CCL5; CCL2 (indirect effect)
* IFNG -> IFNGR1/IFNGR2
* IFNGR1/IFNGR2 -> NOS2 (indirect effect)
* TNF -> TNFRSF1A
* TNFRSF1A -> NOS2 (indirect effect)
* TCAC2 -> TLR2 (binding/association)
* the complex of TLR6 + TLR2 -> MYD88
* MYD88 -> IRAK1/IRAK4
* MYD88 -> NOS2 (indirect effect)
* IRAK1/IRAK4 -> TRAF6
* TRAF6 -> MAP2K4; IKBKG/IKBKA/IKBKB (indirect effect)
* TRAF6 -> ERK; P38 (phosphorylation, indirect effect)
* MAP2K4 -> JNK (phosphorylation)
* JNK -> FOS/JUN (phosphorylation)
* FOS/JUN => IFNB; CCL5; CCL2; TNF; IL12A/IL12B; IL6; IL8; CCL3
* P38 -> FOS/JUN
* P38 -> PPP2R1/PPP2R2/PPP2C (indirect effect)
* PPP2R1/PPP2R2/PPP2C -| IRAK1/IRAK4 (dephosphorylation)
* ERK -> FOS/JUN
* IKBKG/IKBKA/IKBKB phosphorylates NFKBIA
* NFKBIA -+- NFKB1/RELA
* NFKB1/RELA -> PPP2R1/PPP2R2/PPP2C
* NFKB1/RELA => IL1B
* TLR9 -> MYD88
* CRP -| C3
* CALR -| C1QA/C1QB/C1QG
* cruzipain => IL10; TGFB1/TGFB2/TGFB3 (indirect effect)
* cruzipain -> KNG
* KNG -> BDKRB2
* BDKRB2 -> GNAQ group (GNAQ, GNA11, GNA14, GNA15)
* GNAQ group -> PLCB (indirect effect)
* TGFB1/TGFB2/TGFB3 -| NOS2 (indirect effect)
* IL10 -| NOS2 (indirect effect)
* ptrB -> GNAI/GNAO (indirect effect)
* GNAI/GNAO -> PLCB (indirect effect)
* TS -> PIK3R1_2_3/PIK3CA_B_D (indirect effect)
* PIK3R1_2_3/PIK3CA_B_D -> AKT via Phosphatidylinositol-3,4,5-trisphosphate
* ACE -| KNG
* GNAS/GNAL -> ADCY1 (indirect effect)
* TNFSF6 -> TNFRSF6
* TNFRSF6 -> FADD
* FADD -> CASP8
* FADD --- CFLAR
* CFLAR -| CASP8
* TNFRSF1A -> FADD (indirect effect)
* the complex of TGFBR1 + TGFBR2 -> SMAD2 (phosphorylation)
* SMAD2 => SERPINE1
* TNFRSF6 -> CASP8 (indirect effect)
* CASP8 -> NFKBIA (indirect effect)
* NFKB1/RELA => IL2
* the complex of TRAV/TRBV + CD3D group (CD3D, CD3E, CD3G, CD3Z) -> CASP8 (indirect effect)

Orthologs on the map
* phosphatidylinositol-4,5-bisphosphate 3-kinase catalytic subunit alpha/beta/delta (PIK3CA_B_D, K00922) [EC 2.7.1.153]: human PIK3CA, PIK3CB, PIK3CD, PIK3CG
* peptidyl-dipeptidase A (ACE, CD143, K01283) [EC 3.4.15.1]: human ACE
* oligopeptidase B (ptrB, K01354) [EC 3.4.21.83]: E. coli ptrB
* FAS-associated death domain protein (FADD, K02373): human FADD
* nuclear factor NF-kappa-B p105 subunit (NFKB1, K02580): human NFKB1
* phosphoinositide-3-kinase regulatory subunit alpha/beta/delta (PIK3R1_2_3, K02649): human P3R3URF-PIK3R3, PIK3R5, PIK3R1, PIK3R2, PIK3R3
* tumor necrosis factor superfamily, member 2 (TNF, TNFA, K03156): human TNF
* tumor necrosis factor receptor superfamily member 1A (TNFRSF1A, TNFR1, K03158): human TNFRSF1A
* TNF receptor-associated factor 6 (TRAF6, K03175) [EC 2.3.2.27]: human TRAF6
* serine/threonine-protein phosphatase 2A regulatory subunit A (PPP2R1, K03456): human PPP2R1A, PPP2R1B; budding yeast TPD3
* kininogen (KNG, BK, K03898): human KNG1
* bradykinin receptor B2 (BDKRB2, K03916): human BDKRB2
* plasminogen activator inhibitor 1 (SERPINE1, PAI1, K03982): human SERPINE1
* complement C1q subcomponent subunit A (C1QA, K03986): human C1QA
* complement C1q subcomponent subunit B (C1QB, K03987): human C1QB
* complement C1q subcomponent subunit C (C1QG, K03988): human C1QC
* complement component 3 (C3, K03990): human C3
* serine/threonine-protein phosphatase 2A regulatory subunit B (PPP2R2, K04354): human PPP2R2A, PPP2R2B, PPP2R2C, PPP2R2D; budding yeast CDC55
* mitogen-activated protein kinase 1/3 (ERK, MAPK1_3, K04371) [EC 2.7.11.24]: human MAPK1, MAPK3; budding yeast FUS3, KSS1
* proto-oncogene protein c-fos (FOS, K04379): human FOS
* serine/threonine-protein phosphatase 2A catalytic subunit (PPP2C, K04382) [EC 3.1.3.16]: human PPP2CA, PPP2CB; budding yeast PPH21, PPH22
* TGF-beta receptor type-2 (TGFBR2, K04388) [EC 2.7.11.30]: human TGFBR2
* tumor necrosis factor ligand superfamily member 6 (TNFSF6, FASL, K04389): human FASLG
* tumor necrosis factor receptor superfamily member 6 (TNFRSF6, FAS, K04390): human FAS
* caspase 8 (CASP8, K04398) [EC 3.4.22.61]: human CASP8
* mitogen-activated protein kinase kinase 4 (MAP2K4, MKK4, K04430) [EC 2.7.12.2]: human MAP2K4
* mitogen-activated protein kinase 8/9/10 (c-Jun N-terminal kinase) (JNK, K04440) [EC 2.7.11.24]: human MAPK8, MAPK9, MAPK10
* p38 MAP kinase (P38, K04441) [EC 2.7.11.24]: human MAPK14, MAPK11, MAPK13, MAPK12; budding yeast HOG1
* transcription factor AP-1 (JUN, K04448): human JUN
* RAC serine/threonine-protein kinase (AKT, K04456) [EC 2.7.11.1]: human AKT3, AKT1, AKT2
* inhibitor of nuclear factor kappa-B kinase subunit alpha (IKBKA, IKKA, K04467) [EC 2.7.11.10]: human CHUK
* mothers against decapentaplegic homolog 2 (SMAD2, K04500): human SMAD2, SMAD3
* interleukin 1 beta (IL1B, K04519): human IL1B
* guanine nucleotide-binding protein G(o) subunit alpha (GNAO, G-ALPHA-O, K04534): human GNAO1
* guanine nucleotide-binding protein G(i) subunit alpha (GNAI, K04630): human GNAI1, GNAI2, GNAI3; budding yeast GPA2
* guanine nucleotide-binding protein G(s) subunit alpha (GNAS, K04632): human GNAS
* guanine nucleotide-binding protein G(olf) subunit alpha (GNAL, K04633): human GNAL
* guanine nucleotide-binding protein G(q) subunit alpha (GNAQ, K04634): human GNAQ
* guanine nucleotide-binding protein subunit alpha-11 (GNA11, K04635): human GNA11
* guanine nucleotide-binding protein subunit alpha-14 (GNA14, K04636): human GNA14
* guanine nucleotide-binding protein subunit alpha-15 (GNA15, K04637): human GNA15
* TGF-beta receptor type-1 (TGFBR1, ALK5, K04674) [EC 2.7.11.30]: human TGFBR1
* interferon gamma (IFNG, K04687): human IFNG
* CASP8 and FADD-like apoptosis regulator (CFLAR, FLIP, K04724): human CFLAR
* myeloid differentiation primary response protein MyD88 (MYD88, K04729): human MYD88
* interleukin-1 receptor-associated kinase 1 (IRAK1, K04730) [EC 2.7.11.1]: human IRAK1
* interleukin-1 receptor-associated kinase 4 (IRAK4, K04733) [EC 2.7.11.1]: human IRAK4
* NF-kappa-B inhibitor alpha (NFKBIA, K04734): human NFKBIA
* transcription factor p65 (RELA, K04735): human RELA
* interferon gamma receptor 1 (IFNGR1, CD119, K05132): human IFNGR1
* interferon gamma receptor 2 (IFNGR2, K05133): human IFNGR2
* interleukin 6 (IL6, K05405): human IL6
* interleukin 12A (IL12A, K05406): human IL12A
* C-C motif chemokine 3 (CCL3, K05408): human 101060267, CCL3L3, CCL3, CCL3L1
* interferon beta (IFNB, K05415): human IFNB1
* interleukin 12B (IL12B, K05425): human IL12B
* interleukin 2 (IL2, K05429): human IL2
* interleukin 10 (IL10, CSIF, K05443): human IL10
* toll-like receptor adapter molecule 1 (TRIF, K05842): human TICAM1
* phosphatidylinositol phospholipase C, beta (PLCB, K05858) [EC 3.1.4.11]: human PLCB1, PLCB2, PLCB3, PLCB4
* T-cell surface glycoprotein CD3 delta chain (CD3D, K06450): human CD3D
* T-cell surface glycoprotein CD3 epsilon chain (CD3E, K06451): human CD3E
* T-cell surface glycoprotein CD3 gamma chain (CD3G, K06452): human CD3G
* CD3Z antigen, zeta polypeptide (CD3Z, CD247, K06453): human CD247
* inhibitor of nuclear factor kappa-B kinase subunit beta (IKBKB, IKKB, K07209) [EC 2.7.11.10]: human IKBKB
* inhibitor of nuclear factor kappa-B kinase subunit gamma (IKBKG, IKKG, K07210): human IKBKG
* adenylate cyclase 1 (ADCY1, K08041) [EC 4.6.1.1]: human ADCY1
* calreticulin (CALR, K08057): human CALR
* cruzipain (K08571) [EC 3.4.22.51]
* interleukin 8 (IL8, CXCL8, K10030): human CXCL8
* toll-like receptor 2 (TLR2, CD282, K10159): human TLR2
* toll-like receptor 4 (TLR4, CD284, K10160): human TLR4
* toll-like receptor 9 (TLR9, CD289, K10161): human TLR9
* toll-like receptor 6 (TLR6, CD286, K10169): human TLR6
* T cell receptor alpha chain V region (TRAV, K10784)
* T-cell receptor beta chain V region (TRBV, K10785)
* C-C motif chemokine 5 (CCL5, K12499): human CCL5
* nitric-oxide synthase, inducible (NOS2, K13241) [EC 1.14.13.39]: human NOS2
* transforming growth factor beta-1 (TGFB1, K13375): human TGFB1
* transforming growth factor beta-2 (TGFB2, K13376): human TGFB2
* transforming growth factor beta-3 (TGFB3, K13377): human TGFB3
* thiol-dependent reductase 1 (TCAC2, TC52, K13729)
* C-C motif chemokine 2 (CCL2, MCP1, K14624): human CCL2
* complement regulatory protein (CRP, K23590)
* trans-sialidase (TS, K23591) [EC 3.2.1.-]

Compounds
* L-Arginine (C00062)
* Calcium cation (C00076)
* Nitric oxide (C00533)
* 3',5'-Cyclic AMP (C00575)
* D-myo-Inositol 1,4,5-trisphosphate (C01245)
* Phosphatidylinositol-3,4,5-trisphosphate (C05981)

Diseases
* Chagas disease (H00358)

Related pathways
* Arginine and proline metabolism (map00330)
* Calcium signaling pathway (map04020)
* Phosphatidylinositol signaling system (map04070)
* Apoptosis (map04210)
* TGF-beta signaling pathway (map04350)
* Complement and coagulation cascades (map04610)
* Toll-like receptor signaling pathway (map04620)
* Leukocyte transendothelial migration (map04670)

References
* Bogdan C and Rollinghoff M. How do protozoan parasites survive inside macrophages? Parasitol Today 15:22-8 (1999) doi:10.1016/S0169-4758(98)01362-3
* Gazzinelli RT and Denkers EY. Protozoan encounters with Toll-like receptor signalling pathways: implications for host parasitism. Nat Rev Immunol 6:895-906 (2006) doi:10.1038/nri1978
* Norris KA et al. Characterization of a Trypanosoma cruzi C3 binding protein with functional and genetic similarities to the human complement regulatory protein, decay-accelerating factor. J Immunol 147:2240-7 (1991) PMID:1717552
* Aguilar L et al. F(ab')2 antibody fragments against Trypanosoma cruzi calreticulin inhibit its interaction with the first component of human complement. Biol Res 38:187-95 (2005) doi:10.4067/S0716-97602005000200008
* Campos MA and Gazzinelli RT. Trypanosoma cruzi and its components as exogenous mediators of inflammation recognized through Toll-like receptors. Mediators Inflamm 13:139-43 (2004) doi:10.1080/09511920410001713565
* Burleigh BA and Woolsey AM. Cell signalling and Trypanosoma cruzi invasion. Cell Microbiol 4:701-11 (2002) doi:10.1046/j.1462-5822.2002.00226.x
* Tarleton RL. Immune system recognition of Trypanosoma cruzi. Curr Opin Immunol 19:430-4 (2007) doi:10.1016/j.coi.2007.06.003
* Andrade LO and Andrews NW. The Trypanosoma cruzi-host-cell interplay: location, invasion, retention. Nat Rev Microbiol 3:819-23 (2005) doi:10.1038/nrmicro1249
* Tan H and Andrews NW. Don't bother to knock--the cell invasion strategy of Trypanosoma cruzi. Trends Parasitol 18:427-8 (2002) doi:10.1016/S1471-4922(02)02368-1
* Burleigh BA and Andrews NW. Signaling and host cell invasion by Trypanosoma cruzi. Curr Opin Microbiol 1:461-5 (1998) doi:10.1016/S1369-5274(98)80066-0
* Stempin C et al. Alternative activation and increase of Trypanosoma cruzi survival in murine macrophages stimulated by cruzipain, a parasite antigen. J Leukoc Biol 72:727-34 (2002) doi:10.1189/jlb.72.4.727
* Burleigh BA. Host cell signaling and Trypanosoma cruzi invasion: do all roads lead to lysosomes? Sci STKE 2005:pe36 (2005) doi:10.1126/stke.2932005pe36
* Gazzinelli RT et al. The microbicidal activity of interferon-gamma-treated macrophages against Trypanosoma cruzi involves an L-arginine-dependent, nitrogen oxide-mediated mechanism inhibitable by interleukin-10 and transforming growth factor-beta. Eur J Immunol 22:2501-6 (1992) PMID:1396957
* Andrews NW et al. A T. cruzi-secreted protein immunologically related to the complement component C9: evidence for membrane pore-forming activity at low pH. Cell 61:1277-87 (1990) PMID:2194668
* Freire-de-Lima CG et al. Proapoptotic activity of a Trypanosoma cruzi ceramide-containing glycolipid turned on in host macrophages by IFN-gamma. J Immunol 161:4909-16 (1998) PMID:9794425
* Hashimoto M et al. Trypanosoma cruzi posttranscriptionally up-regulates and exploits cellular FLIP for inhibition of death-inducing signal. Mol Biol Cell 16:3521-8 (2005) doi:10.1091/mbc.E04-12-1051
* Ropert C et al. Inhibition of a p38/stress-activated protein kinase-2-dependent phosphatase restores function of IL-1 receptor-associate kinase-1 and reverses Toll-like receptor 2- and 4-dependent tolerance of macrophages. J Immunol 171:1456-65 (2003) doi:10.4049/jimmunol.171.3.1456
* Ouaissi A et al. The Trypanosoma cruzi Tc52-released protein induces human dendritic cell maturation, signals via Toll-like receptor 2, and confers protection against lethal infection. J Immunol 168:6366-74 (2002) doi:10.4049/jimmunol.168.12.6366
* Teixeira MM et al. Chemokines, inflammation and Trypanosoma cruzi infection. Trends Parasitol 18:262-5 (2002) doi:10.1016/S1471-4922(02)02283-3
* Camargo MM et al. Glycosylphosphatidylinositol-anchored mucin-like glycoproteins isolated from Trypanosoma cruzi trypomastigotes initiate the synthesis of proinflammatory cytokines by macrophages. J Immunol 158:5890-901 (1997) PMID:9190942
* PubMed ids linked to this entry: 10066513, 10234174, 12036740, 12055254, 12377585, 12377942, 12427093, 12874238, 1396957, 15223603, 15917295, 16030288, 16175174, 16238097, 17110955, 1717552, 17651955, 2194668, 9794425, 9190942
